SH2D4A (SH2 domain containing 4A)
Signalling relations curated in SPIKE. Organism: Homo sapiens.

- Interacts with: DBNL (IP) [PMID 16189514]; MAGEA11 (IP) [PMID 16189514]; GRB2 (Y2H) [PMID 20936779]; SIGLEC7 (Y2H) [PMID 16189514]; HCLS1 (IP) [PMID 16189514, 16713569]; SH3GL1 (IP) [PMID 16189514]; PPP1CB (Y2H) [PMID 17145710, 17353931]; CST7 (Y2H) [PMID 16189514]